Dolichyl palmitate (cpd12128) in ModelSEED biochemistry

formula C41H74O2, charge 0, mass 598.0

KEGG C02536; MetaCyc CPD-8189

Formed in:
- Palmitoyl-CoA + Dolichol <=> CoA + Dolichyl palmitate (rxn06104, EC 2.3.1.123)
- Palmitoyl-CoA + DOLICHOL <=> CoA + Dolichyl palmitate (rxn19638, EC 2.3.1.123)